OptFlux repository model iMF721: superpathway of (Kdo)2-lipid A biosynthesis
Organism: an organism that the file does not name
1 reaction and 1 gene.
The model file names no subsystems; reactions are grouped by the subsystem or pathway that their identifiers have in BiGG, VMH, KEGG or MetaCyc, so a group may be only a fragment of its pathway.

reaction | equation | compartment | EC | gene rule | PMID
rxn01117: D-Arabinose-5-phosphate ketol-isomerase | D-Arabinose5-phosphate <=> D-Ribulose5-phosphate | cytosol | 5.3.1.13 | PSHAa2546 | -